cftr (ZFIN:ZDB-GENE-050517-20)
GO-CAM causal activity model. Organism: Danio rerio.

Annotated activities:
- cftr has ATP binding [PMID 28735752]
- cftr has ATP hydrolysis activity [PMID 27912062]
- cftr has ATPase-coupled transmembrane transporter activity [PMID 27912062]
- cftr acts causally upstream of or within Kupffer's vesicle development [PMID 26432887]
- cftr acts causally upstream of or within regulation of neutrophil chemotaxis [PMID 20732993]
- cftr acts causally upstream of or within primordial germ cell migration [PMID 29930176]
- cftr acts causally upstream of or within defense response to bacterium [PMID 20732993]
- cftr acts causally upstream of or within respiratory burst involved in defense response [PMID 20732993]
- cftr acts causally upstream of or within pancreas development [PMID 26153247]
- cftr acts causally upstream of or within embryonic hemopoiesis [PMID 29449653]
Other statements:
- cftr (located in apical plasma membrane) [PMID 25592226]